polyethylene glycol-superoxide dismutase
organism not stated, Comparative Toxicogenomics Database, MeSH C063471

Interactions in context:
- polyethylene glycol-superoxide dismutase inhibits the reaction [AGT protein modified form results in increased chemical synthesis of Superoxides] (PMID 18314486)
